Alterations in histone methylation in pediatric and adult high-grade glioma
Therapeutic Targeting of Histone Modifications in Adult and Pediatric High-Grade Glioma. Maria J. Williams, et al. Front Oncol. 2017;7:45. PMC5368219, Figure 1

Alterations in histone methylation in pediatric and adult high-grade glioma. In children, two single-point mutations in the regulatory histone, H3F3A, occur in the histone tail at H3.3 K27M and G34R/V, affecting key regulatory posttranscriptional modifications. H3.3 K27M mutated glioblastoma displays reprogramming of H3K27 methylation. K27M alters the enzymatic activity of EZH2, the catalytic subunit of PRC2, which establishes H3K27 methylation. This leads to a global reduction in H3K27 methylation and the CHOP, priming for increased gene expression, cell differentiation, and alternative lengthening of telomeres. Within a globally hypomethylated phenotype, K27M mutated glioma may allow increased H3K27 methylation at specific gene loci. An increased H3K27 methylation silences tumor suppressor gene expression, such as p16INKA. In H3.3 G34R/V mutated glioma, mutations in SETD2 lead to decreased H3K36 methylation, which results in increased gene expression and alternative lengthening of telomeres. MYCN is upregulated through differential genomic binding of methylated H3K36 in G34R/V mutated glioblastoma. In adults, mutated IDH1 and induction of the G-CIMP phenotype lead to the overproduction of 2-HG. 2-HG inhibits histone demethylases leading to increased H3K27 methylation, which leads to a block in cell differentiation, and aberrant DNA and histone methylation. Over production of 2-HG also inhibits ten-eleven translocation (TET) activation, leading to a decrease in the 5hmC/CHTOP/methylosome complex, which is normally present in wild-type IDH1 glioma. This results in decreased transactivation of cancer-related genes such as EGFR, AKT, CDK, and BRAF and may provide an explanation for increased survival in patients with IDH1 mutated glioblastoma. AKT, protein kinase B; BRAF, B-Raf proto-oncogene, serine/threonine kinase; CDK, cyclin-dependant kinase; CHOP, CpG hypomethylator phenotype; CHTOP, chromatin target of PRMT1; EGFR, epidermal growth factor receptor; EZH2, enhancer of zeste homologue 2; G-CIMP, glioma-CpG-island methylator phenotype; G34R/V, glycine34 arginine/valine; H3F3A, H3 histone family 3A; H3K27me2/3, histone 3 lysine 27 dimethylation/trimethylation; H4R3, histone 4 arginine 3; 2-HG, 2-hydroxyglutarate; 5hmC, 5-hyroxymethylcytosine; K27M, lysine 34 methionine; PRC2, polycomb repressive complex 2; SETD2, SET domain-containing 2; TET family, ten-eleven translocation family; +, increased; −, decreased; dotted line, alternative pathway in G34R/V mutated glioma.

Possible Homo sapiens genes, matched automatically to the figure's text: MYCN, CHTOP, BRAF, EGFR
